Pathway figure: Schematic illustrates key interactions between B cells and T follicular helper (Tfh) cells, focusing on CD28-CD80 and ICOS-ICOSL signaling pathways
Paper: CD28 and ICOS in Immune Regulation: Structural Insights and Therapeutic Targeting. Saurabh Upadhyay, et al. Bioorg Med Chem Lett. 2025 Nov 01;127(NA). PMC12213070, F1
Automatic matches of the figure's words to Homo sapiens gene names (unchecked): CD80, CD40, CD28, ICOS

Caption: The schematic illustrates key interactions between B cells and T follicular helper (Tfh) cells, focusing on CD28-CD80 and ICOS-ICOSL signaling pathways. CD28-CD80 interaction provides an initial costimulatory signal essential for Tfh cell differentiation, while ICOS-ICOSL signaling sustains Tfh function and promotes germinal center responses. Additionally, CD40-CD40L interaction supports B cell activation, and MHC-II-TCR facilitates antigen presentation, collectively driving effective humoral immunity
